Downstream pathways of top targets for putative drugs for glioma treatment predicted by CANDO
Multiscale analysis and optimal glioma therapeutic candidate discovery using the CANDO platform. Sumei Xu, et al. bioRxiv. 2025 May 23;NA(NA). PMC12139990, F3

The top targets for putative drugs for glioma are those with the strongest interactions as predicted by our CANDO platform (Table 3) and verified by a functional annotation search (section 3.4). The phosphatidylinositol-3’-kinase (PI3K)/Akt, mammalian target of rapamycin (mTOR), Janus kinase (JAK)/signal transducer and activator of transcription 3 (STAT3) pathways play important roles in the biology of malignant gliomas [81–84]. Topotecan, irinotecan, and cryptotanshinone all interact with acetylcholinesterase (ACHE), ranking 8th (topotecan and irinotecan) and 1st (cryptotanshinone), respectively. Compounds resiniferatoxin and topotecan strongly interact with the thyroid hormone receptor beta (THRB). The targets ACHE and THRB both influence glioma cell proliferation and survival by regulating the PI3K/Akt signaling pathway (blue). Cell cycle arrest is one of the most well-studied mechanisms accounting for the anti-tumor activity of vitamin D in gliomas (orange). The compound chrysin interacts with cyclin-dependent kinase 1 (CDK1), targeting glioma cell proliferation via the ERK/Nrf2 signaling pathway (green). Dihydrofolate reductase (DHFR) and thymidylate synthase (TYMS) are key targets of folic acid, modulating glioma cell proliferation through the mTOR signaling pathway (red). Taxanes (e.g., cabazitaxel) and vinca alkaloids (e.g., vinblastine) interact with tubulin alpha-1C, influencing glioma through the JAK-STAT pathway (yellow). Our study allows for comprehensive mechanistic understanding of drug candidate behavior across multiple scales, showcasing the CANDO platform’s capability to accurately identify novel drug candidates and their mechanisms through a multifaceted strategy

Text mining of the figure suggests these Homo sapiens genes: PIK3CA, PIK3CB, PIK3CD, PIK3CG, PIK3R3, PIK3R4, PIK3R5, PIK3R6, PIK3R1, PIK3R2, AKT1, AKT2, AKT3, EPHB2, MAPK1, MAPK3, GABPA, NFE2L2, MTOR, TUBD1, TUBE1, TUBA1A, TUBA1B, TUBA1C, TUBA3C, TUBA3D, TUBA3E, TUBA4A, TUBA8, TUBAL3, TUBB, TUBB1, TUBB2A, TUBB2B, TUBB3, TUBB4A, TUBB4B, TUBB6, TUBG1, TUBG2
